Leu-tRNA(Leu)
Type: small molecule
Organism: Homo sapiens
Identifier: CHEBI:16624

Curated causal relations that act on it:
1. Multiaminoacyl-tRNA synthetase (complex: EEF1E1, EPRS1, DARS1, IARS1, QARS1, RARS1, MARS1, AIMP1, AIMP2, KARS1, LARS1) up-regulates the quantity of Leu-tRNA(Leu) (small molecule) by chemical modification.
  Evidence (PMID 28271488; Homo sapiens): Aminoacyl-tRNA synthetases (AARSs) are essential enzymes that specifically aminoacylate one tRNA molecule by the cognate amino acid. In mammals, nine synthetases, those specific for amino acids Arg, Asp, Gln, Glu, Ile, Leu, Lys, Met and Pro, associate into a multi-aminoacyl-tRNA synthetase complex, an association which is believed to play a key role in the cellular organization of translation, but also in the regulation of the translational and nontranslational functions of these enzymes.
2. leucine (small molecule) up-regulates the quantity of Leu-tRNA(Leu) (small molecule) as its precursor.
  Evidence (PMID 28271488; Homo sapiens): Aminoacyl-tRNA synthetases (AARSs) are essential enzymes that specifically aminoacylate one tRNA molecule by the cognate amino acid. In mammals, nine synthetases, those specific for amino acids Arg, Asp, Gln, Glu, Ile, Leu, Lys, Met and Pro, associate into a multi-aminoacyl-tRNA synthetase complex, an association which is believed to play a key role in the cellular organization of translation, but also in the regulation of the translational and nontranslational functions of these enzymes.
3. tRNA(Leu) (small molecule) up-regulates the quantity of Leu-tRNA(Leu) (small molecule) as its precursor.
  Evidence (PMID 28271488; Homo sapiens): Aminoacyl-tRNA synthetases (AARSs) are essential enzymes that specifically aminoacylate one tRNA molecule by the cognate amino acid. In mammals, nine synthetases, those specific for amino acids Arg, Asp, Gln, Glu, Ile, Leu, Lys, Met and Pro, associate into a multi-aminoacyl-tRNA synthetase complex, an association which is believed to play a key role in the cellular organization of translation, but also in the regulation of the translational and nontranslational functions of these enzymes.
4. EEF1A1 (Elongation factor 1-alpha 1) up-regulates Leu-tRNA(Leu) (small molecule) by relocalization.
  Evidence (PMID 23699257; Homo sapiens): During protein synthesis, eEF1A binds to and delivers aminoacylated tRNAs (aa-tRNAs) to the elongating ribosome (Fig. 1). GTP bound to eEF1A is hydrolyzed upon codon-anticodon match between an aa-tRNA in the A site of the ribosome and mRNA bound to the ribosome.
5. EEF1A1P5 (Putative elongation factor 1-alpha-like 3) up-regulates Leu-tRNA(Leu) (small molecule) by relocalization.
  Evidence (PMID 23699257; Homo sapiens): During protein synthesis, eEF1A binds to and delivers aminoacylated tRNAs (aa-tRNAs) to the elongating ribosome (Fig. 1). GTP bound to eEF1A is hydrolyzed upon codon-anticodon match between an aa-tRNA in the A site of the ribosome and mRNA bound to the ribosome.
6. EEF1A2 (Elongation factor 1-alpha 2) up-regulates Leu-tRNA(Leu) (small molecule) by relocalization.
  Evidence (PMID 23699257; Homo sapiens): During protein synthesis, eEF1A binds to and delivers aminoacylated tRNAs (aa-tRNAs) to the elongating ribosome (Fig. 1). GTP bound to eEF1A is hydrolyzed upon codon-anticodon match between an aa-tRNA in the A site of the ribosome and mRNA bound to the ribosome.